31-norcycloartanol (cpd46808) in ModelSEED biochemistry

formula C29H50O, charge 0, mass 414.713; SMILES CC(C)CCC[C@@H](C)[C@H]1CC[C@@]2(C)[C@@H]3CC[C@H]4[C@H](C)[C@@H](O)CC[C@@]45C[C@@]35CC[C@]12C; InChIKey RXPPOAQPYLFCAS-WXPWFURYSA-N

Synonyms: (3beta,9beta)-4beta-demethyl-9,19-cyclolanost-3-ol

MetaCyc CPD-22130

Consumed in:
- NADP + 31-norcycloartanol <=> NADPH + H+ + 31-norcycloartanone (rxn59343)
- 31-norcycloartanol <=> 4alpha,14alpha-dimethyl-cholesta-8-enol (rxn60180)